MNXR157634: Galactolipid galactosyltransferase(20:5(5Z,8Z,11Z,14Z,17Z)/16:0)

Reaction: 1,2-Diacyl-sn-glycerol(14:0/16:1(9Z)) (MNXM1091499) + Digalactosyl-diacylglycerol(20:5(5Z,8Z,11Z,14Z,17Z)/16:0) (MNXM1092844) = 1,2-Diacyl-3-O-galactosyl-sn-glycerol(14:0/16:1(9Z)) (MNXM1093363) + 1,2-Diacyl-3-O-galactosyl-sn-glycerol(20:5(5Z,8Z,11Z,14Z,17Z)/16:0) (MNXM1093377)
Not balanced or not checked.
Compounds:
- 1,2-Diacyl-sn-glycerol(14:0/16:1(9Z)) (MNXM1091499; biggM:12dgr1401619Z)
- Digalactosyl-diacylglycerol(20:5(5Z,8Z,11Z,14Z,17Z)/16:0) (MNXM1092844; biggM:dgdg205n3160)
- 1,2-Diacyl-3-O-galactosyl-sn-glycerol(14:0/16:1(9Z)) (MNXM1093363; biggM:mgdg1401619Z)
- 1,2-Diacyl-3-O-galactosyl-sn-glycerol(20:5(5Z,8Z,11Z,14Z,17Z)/16:0) (MNXM1093377; biggM:mgdg205n3160)

The same reaction in each source database:
- BiGG GGGT_EPA_PALM_2_h (Galactolipid galactosyltransferase(20:5(5Z,8Z,11Z,14Z,17Z)/16:0)): 1,2-Diacyl-sn-glycerol(14:0/16:1(9Z)) + Digalactosyl-diacylglycerol(20:5(5Z,8Z,11Z,14Z,17Z)/16:0) = 1,2-Diacyl-3-O-galactosyl-sn-glycerol(14:0/16:1(9Z)) + 1,2-Diacyl-3-O-galactosyl-sn-glycerol(20:5(5Z,8Z,11Z,14Z,17Z)/16:0)
